2-deoxy-D-ribose 1-phosphate degradation in Salmonella heidelberg (strain SL476)

Class: Carbohydrate degradation

Sub-pathway: D-glyceraldehyde 3-phosphate and acetaldehyde from 2-deoxy-alpha-D-ribose 1-phosphate
Step 1 of 2: Phosphopentomutase, gene deoB (SeHA_C4977), UniProt B4TH01, EC 5.4.2.7
  2-deoxy-alpha-D-ribose 1-phosphate = 2-deoxy-D-ribose 5-phosphate [RHEA:27658]
  alpha-D-ribose 1-phosphate = D-ribose 5-phosphate [RHEA:18793]
  Cofactors: Mn(2+)
  Location: Cytoplasm
  Evidence for the pathway: by sequence model
Step 2 of 2: Deoxyribose-phosphate aldolase, gene deoC (SeHA_C4975), UniProt B4TGZ9, EC 4.1.2.4
  2-deoxy-D-ribose 5-phosphate = D-glyceraldehyde 3-phosphate + acetaldehyde [RHEA:12821]
  Location: Cytoplasm
  Function: Catalyzes a reversible aldol reaction between acetaldehyde and D-glyceraldehyde 3-phosphate to generate 2-deoxy-D-ribose 5-phosphate.
  Evidence for the pathway: by sequence model
